Data on one enzyme class from the literature (BRENDA)

Natural substrates and products:
- reactive nitrogen species are able to react with two inactive forms (in terms of oxygen binding) of leghemoglobin: ferryl-leghemoglobin and nitrosyl-leghemoglobin. In both cases, the product of the reactions is metleghemoglobin. As metleghemoglobin can be reduced by a reductase found in the nodules, reactive nitrogen species could contribute to the recycling of these inactive forms to regenerate deoxyLb, the oxygen-binding form of Lb; Glycine max [Herold 2005]
- NAD(P)H + ferrileghemoglobin -> NAD(P)+ + ferroleghemoglobin; Glycine max [Saari 1984, Becana 1990, Ji 1991, Ji 1992]
- NAD(P)H + ferrileghemoglobin -> NAD(P)+ + ferroleghemoglobin (proposed to be involved in maintaining leghemoglobin in an active form in legume nodules); Glycine max [Ji 1994b]
- NADH + H+ + ferrileghemoglobin -> NAD+ + ferroleghemoglobin; Glycine max [Gopalasubramaniam 2013]
- NADPH + H+ + ferrileghemoglobin -> NADP+ + ferroleghemoglobin; Glycine max [Gopalasubramaniam 2013]

Substrates and products:
- 2 ferricytochrome c + NAD(P)H -> 2 ferrocytochrome c + NAD(P)+ + H+ (reduced at 53% of leghemoglobin rate); Glycine max [Saari 1984]
- 2,6-dichloroindophenol + NADH -> reduced 2,6-dichloroindophenol + NAD+; Vigna unguiculata [Luan 2000]
- 2,6-dichloroindophenol + NADH -> reduced 2,6-dichloroindophenol + NAD+ (no activity in the absence of); Glycine max [Ji 1992]
- NAD(P)H + ferrileghemoglobin -> NAD(P)+ + ferroleghemoglobin; Vigna unguiculata [Becana 1990]
- NAD(P)H + ferrileghemoglobin -> NAD(P)+ + ferroleghemoglobin (31% activity with NADPH); Glycine max [Saari 1984]
- NAD(P)H + ferrileghemoglobin -> NAD(P)+ + ferroleghemoglobin (no activity in the absence of O2, formation of H2O2 or peroxide intermediates during NADH oxidation); Glycine max [Ji 1992]
- NAD(P)H + ferrileghemoglobin -> NAD(P)+ + ferroleghemoglobin (reduces both cowpea ferrihemoglobin and soybean ferrileghemoglobin); Vigna unguiculata [Luan 2000]
- NAD(P)H + ferrimyoglobin -> NAD(P)+ + ferromyoglobin; Glycine max [Saari 1984]
- NADH + ferrileghemoglobin -> NAD+ + ferroleghemoglobin; Glycine max [Moran 2002]
- NADH + H+ + ferrileghemoglobin -> NAD+ + ferroleghemoglobin; Glycine max [Urarte 2008]
- NADH + H+ + ferrileghemoglobin <=> NAD+ + ferroleghemoglobin; Phaseolus vulgaris [Becana 1990]
- NADH + H+ + oxidized ferric rice non-symbiotic Hb1 -> NAD+ + + reduced ferric rice non-symbiotic Hb1; Glycine max [Gopalasubramaniam 2013]
- NADH + lipoamide -> NAD+ + ?; Glycine max [Moran 2002]
- NADH + lipoamide -> NAD+ + lipoamide (recombinant enzyme, lipoamide-dependent NADH oxidation); Glycine max [Ji 1994b]

Cofactors:
- FAD; Glycine max [Ji 1991, Urarte 2008, Gopalasubramaniam 2013]
- FAD (not covalently bound to the protein); Glycine max [Moran 2002]
- NADH; Glycine max, Phaseolus vulgaris, Vigna unguiculata [Saari 1984, Becana 1990, Gopalasubramaniam 2013]
- NADPH; Glycine max [Gopalasubramaniam 2013]
- NADPH (31% of NADH activity); Glycine max [Saari 1984]
- NADPH (54-80% of NADH activity); Phaseolus vulgaris, Glycine max, Vigna unguiculata [Becana 1990]

Inhibitors (-):
- 5,5'-dithiobis(2-nitrobenzoic acid); Glycine max [Kim 1998]
- acetate (slight); Glycine max [Saari 1984]
- Amobarbital (1 mM, 35% after 0.5-1 h, 80% after 4 h); Glycine max [Becana 1990]
- arsenic acid; Glycine max [Kim 1998]
- arsenic trioxide; Glycine max [Kim 1998]
- catalase (possibly H2O2 as reaction intermediate); Glycine max [Becana 1990]
- CdSO4; Glycine max [Kim 1998]
- Cu(NO3)2; Glycine max [Kim 1998]
- iodoacetamide; Glycine max [Saari 1984]
- iodoacetamide (1 mM, 95-100% inhibition); Glycine max [Becana 1990]
- nicotinate; Glycine max [Saari 1984]
- nicotinate (ferrileghemoglobin-nitrite complex); Glycine max [Becana 1990]
- p-chloromercuribenzoate; Glycine max [Kim 1998]
- p-hydroxymercuribenzoate (0.5 mM, slight inhibition); Glycine max [Becana 1990]
- Phenylarsine oxide; Glycine max [Kim 1998]
- Quinacrine (0.5 mM, 30-40% inhibition); Glycine max [Becana 1990]

KM:
- 0.0063 mM for ferrileghemoglobin (recombinant enzyme); Glycine max [Ji 1994b]
- 0.0092 mM for ferrileghemoglobin (native enzyme); Glycine max [Ji 1994b]
- 0.0095 mM for ferrileghemoglobin; Glycine max [Saari 1984]
- 0.0104 mM for ferrileghemoglobin (cowpea ferrileghemoglobin); Vigna unguiculata [Luan 2000]
- 0.0124 mM for ferrileghemoglobin (soybean ferrileghemoglobin); Vigna unguiculata [Luan 2000]
- 0.0133 mM for ferrileghemoglobin; Phaseolus vulgaris, Vigna unguiculata [Becana 1990]
- 0.0188 mM for NADH; Glycine max [Saari 1984]
- 0.029 mM for ferrileghemoglobin (recombinant FLbR-2); Glycine max [Moran 2002]
- 0.046 mM for NADH (lipoamide-dependent NADH oxidation); Glycine max [Ji 1994b]
- 0.051 mM for NADH; Glycine max [Ji 1991]
- 0.057 mM for NADH; Vigna unguiculata [Luan 2000]
- 0.058 mM for NADH (recombinant FLbR-2); Glycine max [Moran 2002]
- 0.088 mM for ferrileghemoglobin; Glycine max [Becana 1990]
- 0.716 mM for Lipoamide (lipoamide-dependent NADH oxidation); Glycine max [Ji 1994b]
- 3.381 mM for Lipoamide (recombinant FLbR-2); Glycine max [Moran 2002]

kcat:
- 1.6 s-1 for ferrileghemoglobin (recombinant FLbR-2); Glycine max [Moran 2002]
- 137 s-1 for NADH (recombinant FLbR-2); Glycine max [Moran 2002]
- 2.5 s-1 for ferrileghemoglobin (soybean ferrileghemoglobin); Vigna unguiculata [Luan 2000]
- 3.1 s-1 for ferrileghemoglobin (cowpea ferrileghemoglobin); Vigna unguiculata [Luan 2000]
- 31 s-1 for Lipoamide (recombinant enzyme); Glycine max [Ji 1994b]
- 392 s-1 for Lipoamide (recombinant FLbR-2); Glycine max [Moran 2002]
- 6.2 s-1 for ferrileghemoglobin (native enzyme); Glycine max [Ji 1994b]
- 6.2 s-1 for ferrileghemoglobin (recombinant enzyme); Glycine max [Ji 1994b]

Specific activity:
- 0.215 µmol/min/mg (reduction of ferrileghemoglobin); Glycine max [Becana 1990]
- 0.216 µmol/min/mg (reduction of ferrileghemoglobin); Vigna unguiculata [Luan 2000]
- 0.218 µmol/min/mg (reduction of ferrileghemoglobin); Glycine max [Saari 1984]
- 0.388 µmol/min/mg (reduction of ferrileghemoglobin in the presence of O2); Glycine max [Ji 1992]
- 0.486 µmol/min/mg (recombinant enzyme, reduction of ferrileghemoglobin); Glycine max [Ji 1994b]
- 0.5 µmol/min/mg (reduction of ferrileghemoglobin); Glycine max [Ji 1991]
- 1.85 µmol/min/mg (oxidation of NADH in the presence of O2, 30fold higher than in the absence of O2); Glycine max [Ji 1992]
- 2 µmol/min/mg (reduction of 2,6-dichlorophenolindophenol); Glycine max [Becana 1990]
- 2.565 µmol/min/mg (reduction of 2,6-dichloroindophenol); Vigna unguiculata [Luan 2000]
- 4.47 µmol/min/mg (recombinant enzyme, reduction of 2,6-dichloroindophenol); Glycine max [Ji 1994b]
- 4.5 µmol/min/mg (reduction of 2,6-dichloroindophenol in the presence of O2); Glycine max [Ji 1992]
- 4.89 µmol/min/mg (reduction of 2,6-dichlorophenolindophenol); Glycine max [Ji 1991]

Localisation:
- cytosol; Glycine max [Saari 1984, Ji 1991]
- mitochondrion; Glycine max [Moran 2002]

Source tissue:
- leaf; Glycine max [Moran 2002]
- leaf (high mRNA level); Glycine max [Ji 1994a]
- nodule (high mRNA level); Glycine max [Ji 1994a]
- root; Glycine max [Moran 2002]
- root nodule; Glycine max, Phaseolus vulgaris, Vigna unguiculata [Moran 2002, Saari 1984, Becana 1990, Ji 1991, Ji 1992, Ji 1994a, Luan 2000, Urarte 2008]
- stem; Glycine max [Moran 2002]
- stem (low mRNA level); Glycine max [Ji 1994a]

Subunits:
- dimer (2 * 54000, SDS-PAGE); Glycine max [Saari 1984, Ji 1991, Kim 1998]
- dimer (2 * 55000, SDS-PAGE); Glycine max, Vigna unguiculata [Becana 1990, Luan 2000]
- dimer (2 * 56000, deduced from amino acid sequence); Vigna unguiculata [Luan 2000]

Molecular weight:
- 100000 Da (gel filtration); Glycine max [Saari 1984]
- 110000 Da (gel filtration); Glycine max, Vigna unguiculata [Ji 1991, Luan 2000]
- 50030 Da (electrospray mass spectrometry); Glycine max [Moran 2002]
- 54000 Da (2 * 54000, SDS-PAGE); Glycine max [Saari 1984, Ji 1991, Kim 1998]
- 55000 Da (2 * 55000, SDS-PAGE); Glycine max, Vigna unguiculata [Becana 1990, Luan 2000]
- 56000 Da (2 * 56000, deduced from amino acid sequence); Vigna unguiculata [Luan 2000]
- 83000 Da (equilibrium ultracentrifugation); Glycine max [Saari 1984]

pH optimum:
- 5.2 (decrease of activity from 100% at pH 5.2, to 30% at pH 6.7, no measurements below 5.2); Glycine max [Saari 1984]
- 6.5 (reduction of ferrileghemoglobin); Vigna unguiculata [Luan 2000]

pH range:
- 4.8-8.5 (no activity below and above); Vigna unguiculata [Luan 2000]

pI:
- 5.8 (isoelectric focusing, pH-range 4.0-6.5); Glycine max [Moran 2002]

Thermal stability:
- heat labile; Glycine max [Saari 1984]

Storage:
- -70°C; Glycine max [Ji 1991]
- 0°C, 37 days, 96% activity retains; Glycine max [Saari 1984]

Cloning:
- cloning of cDNA; Glycine max, Vigna unguiculata [Ji 1994a, Luan 2000]
- expressed in Escherichia coli BL21(DE3) cells; Glycine max [Gopalasubramaniam 2013]
- expression in Escherichia coli; Glycine max [Ji 1994b, Kim 1998]
- overexpression in Escherichia coli BL21; Glycine max [Moran 2002]
- production of a recombinant FLbR-2 from Escherichia coli BL21(DE3) by using an overexpression method based on the self-induction of the recombinant Escherichia coli; Glycine max [Urarte 2008]

Purification:
- ammonium sulfate, hydroxylapatite, ion exchange, gel filtration; Vigna unguiculata [Luan 2000]
- His Trap HP Ni-chelating resin column chromatography; Glycine max [Gopalasubramaniam 2013]
- recombinant enzyme, Sepharose 6B, Probond; Glycine max [Ji 1994b]
- recombinant FLbR2; Glycine max [Urarte 2008]

Enzyme: EC 1.6.2.6: leghemoglobin reductase.
Synonyms: ferric leghemoglobin reductase, FLbR-2, FLbR2
KEGG pathways: Amino sugar and nucleotide sugar metabolism
Protein:
- Glycine max, Vigna unguiculata [Ji 1992, Ji 1994a, Ji 1994b, Kim 1998, Luan 2000, Herold 2005, Urarte 2008, Gopalasubramaniam 2013]
- bean; Phaseolus vulgaris [Becana 1990]
- cowpea; Vigna unguiculata [Becana 1990]
- soybean; Glycine max [Saari 1984, Becana 1990, Ji 1991]
- O81413; Glycine max [Moran 2002]
Names used:
- dihydrolipoamide dehydrogenase; Glycine max [Gopalasubramaniam 2013]
- ferric leghemoglobin reductase 2; Glycine max [Gopalasubramaniam 2013]
- FLbR-2; Glycine max [Moran 2002]
- FLbR2; Glycine max [Urarte 2008, Gopalasubramaniam 2013]

References:
[Moran 2002] Moran, J.F.; Sun, Z.; Sarath, G.; Arredondo-Peter, R.; James, E.K.; Becana, M.; Klucas, R.V. Molecular cloning, functional characterization, and subcellular localization of soybean nodule dihydrolipoamide reductase (2002), Plant Physiol., 128, 300-313.
[Saari 1984] Saari, L.L.; Klucas, R.V. Ferric leghemoglobin reductase from soybean root nodules (1984), Arch. Biochem. Biophys., 231, 102-113.
[Becana 1990] Becana, M.; Klucas, R.V. Enzymatic and nonenzymatic mechanisms for ferric leghemoglobin reduction in legume root nodules (1990), Proc. Natl. Acad. Sci. USA, 87, 7295-7299.
[Ji 1991] Ji, L.; Wood, S.; Becana, M.; Klucas, R.V. Purification and characterization of soybean root nodule ferric leghemoglobin reductase (1991), Plant Physiol., 96, 32-37.
[Ji 1992] Ji, L.; Becana, M.; Klucas, R.V. Involvement of molecular oxygen in the enzyme-catalyzed NADH oxidation and ferric leghemoglobin reduction (1992), Plant Physiol., 100, 33-39.
[Ji 1994a] Ji, L.; Becana, M.; Sarath, G.; Klucas, R.V. Cloning and sequence analysis of a cDNA encoding ferric leghemoglobin reductase from soybean nodules (1994), Plant Physiol., 104, 453-459.
[Ji 1994b] Ji, L.; Becana, M.; Sarath, G.; Shearman, L.; Klucas, R.V. Overproduction in Escherichia coli and characterization of a soybean ferric leghemoglobin reductase (1994), Plant Physiol., 106, 203-209.
[Kim 1998] Kim, H.M. Redox potential of a soybean ferric leghemoglobin reductase (1998), J. Biochem. Mol. Biol., 31, 444-452.
[Luan 2000] Luan, P.; Arechaga-Ocampo, E.; Sarath, G.; Arredondo-Peter, R.; Klucas, R.V. Analysis of a ferric leghemoglobin reductase from cowpea (Vigna unguiculata) root nodules (2000), Plant Sci., 154, 161-170.
[Herold 2005] Herold, S.; Puppo, A. Kinetics and mechanistic studies of the reactions of metleghemoglobin, ferrylleghemoglobin, and nitrosylleghemoglobin with reactive nitrogen species (2005), J. Biol. Inorg. Chem., 10, 946-957.
[Urarte 2008] Urarte, E.; Auzmendi, I.; Rol, S.; Ariz, I.; Aparicio-Tejo, P.; Arredondo-Peter, R.; Moran, J.F. A self-induction method to produce high quantities of recombinant functional flavo-leghemoglobin reductase (2008), Methods Enzymol., 436, 411-423.
[Gopalasubramaniam 2013] Gopalasubramaniam, S.K.; Kondapalli, K.C.; Millan-Pacheco, C.; Pastor, N.; Stemmler, T.L.; Moran, J.F.; Arredondo-Peter, R. Soybean dihydrolipoamide dehydrogenase (ferric leghemoglobin reductase 2) interacts with and reduces ferric rice non-symbiotic hemoglobin 1 (2013), Sciencejet, 2, 33.